# Beta-hexosaminidase A complex
Organism: Homo sapiens
Complex Portal accession: CPX-502
Also called: HEX A complex
Assembly: Heterodimer

Hydrolyses the terminal non-reducing N-acetyl-D-hexosamine residues, such as N-acetylglucosamine and N-acetylgalactosamine, which are beta-linked to oligosaccharides, glycolipids, glycoproteins, and glycosaminoglycans (GAGs). Facilitates the degradation of GAGs in lysosomes of the central and peripheral nervous system. Member of the Family 20 glycoside hydrolases (glycosidase). Active on water-soluble and amphiphilic glycoconjugates such as sulfated GAG fragments, and the sulfated glycosphingolipid SM2 (CHEBI:90163). Only the heterodimeric complex HEX A is able to remove N-acetylgalactosamine from the ganglioside GM2 (CHEBI:60327), a molecule composed of a glycosphingolipid with a single sialic acids linked on the sugar chain found in high concentrations in neuronal cell plasma membranes. Works in association with the GM2A (P17900) which extracts single GM2 molecules from membranes and presents them in soluble form to the enzyme or hydrolyses sulphated, membrane-bound substrates. Intra-lysosomal accumulation of GM2 ganglioside leads to severely debilitating neurodegeneration associated with Tay-Sachs disease, Sandoff disease and AB variant.

Properties: An alpha-beta heterodimer, with each subunit having a functional active site. Beta subunit probably forms 2 chains. Only the alpha-subunit active site can hydrolyze GM2 gangliosides due to a flexible loop structure that is removed post-translationally from beta, and to the presence of Asn423 and Arg424 residues. The loop structure is involved in binding the GM2 activator protein, while alpha-Arg424 is critical for binding the carboxylate group of the N-acetyl-neuraminic acid residue of GM2. The beta-subunit lacks these key residues and has Asp452 and Leu453 in their place. The beta-subunit therefore cleaves only neutral substrates efficiently.

Gene Ontology: beta-N-acetylhexosaminidase complex (GO:1905379); lysosomal lumen (GO:0043202); glycosaminoglycan metabolic process (GO:0030203); beta-N-acetylhexosaminidase activity (GO:0004563)

Components:
HEXA (Beta-hexosaminidase subunit alpha, UniProt P06865), 1 copy
HEXB (Beta-hexosaminidase subunit beta, UniProt P07686), 1 copy

Disease: Tay-Sachs disease (GM2-gangliosidosis B variant, B1 variant, Hexosaminidase A deficiency) [MONDO:0010100]: an autosomal recessive lysosomal storage disorder that results from hexosaminidase A deficiency, linked to an abnormal alpha subunit (while Sandhoff disease results from hexosaminidase B deficiency caused by an abnormal beta subunit). This enzymatic defect leads to abnormal GM2 ganglioside storage in neurons and peripheral tissues. Three variants have been described according to age of onset. The infantile form (type 1) begins between 3 and 6 months of age. The earliest sign is an incessant startle response to noise. Psychomotor retardation appears after the age of 8 months with hypotonia, amaurosis, and megalencephaly. A cherry-red macular spot may be found but is not specific. Muscular weakness progresses and leads to paralysis. The disorder degenerates into a state of decerebration and is fatal during childhood. Enzymatic activity of the hexosaminidase A is either extremely low or totally absent in leucocytes and cultured in fibroblasts obtained by skin biopsy. In the juvenile form (type 2), onset is between ages 2 and 6 with locomotor ataxia, behavioural disorders, and progressive loss of intellectual capacities, leading to a state of decerebration and death at around the age of 15. The decrease in hexosaminidase A activity is less pronounced than in the infantile form. The adult or chronic form (type 3) may begin around the age of 10, but often the disorder is not diagnosed until adulthood. Two different clinical forms exist. The first is similar to atypical Friedreich disease, with spinocerebellar ataxia but no cardiac or osseous signs, such as scoliosis or flat feet. The second is that of juvenile spinal amyotrophy resembling Kugelberg-Welander's syndrome. Mental capacities and behaviour may or may not be affected.; Sandhoff disease (GM2 gangliosidosis 0 variant, Hexosaminidases A and B deficiency) [MONDO:0010006]: an autosomal recessive lysosomal storage disorder that results from hexosaminidase A and B deficiency, linked to an abnormal beta subunit (while Tay-Sachs disease results from hexosaminidase A deficiency caused by an abnormal alpha subunit). This enzymatic defect leads to abnormal GM2 ganglioside storage in neurons and peripheral tissues. The clinical picture is identical to that of Tay-Sachs disease, with startle reactions, early blindness, progressive motor and mental deterioration, macrocephaly and cherry-red spots on the macula. Patients may have a doll-like face, hepatosplenomegaly and recurring respiratory tract infections. High levels of urinary oligosaccharides are found. Children develop normally during the first 3-6 months of life, after which the disease appears and evolves quickly. Death usually occurring by age of 4 years. In cases with later onset, or in adult cases, signs may be those of spinocerebellous ataxia or dystonia. Intellectual capacities may or may not be affected.; GM2-gangliosidosis, AB variant (Hexosaminidase activator deficiency) [MONDO:0017720]: an autosomal recessive lysosomal storage disorder that results from hexosaminidase A and B deficiency, linked to an abnormal alpha and beta subunits. This enzymatic defect leads to abnormal GM2 ganglioside storage in neurons and peripheral tissues. Variant AB is Tay-Sachs-like, hexosaminidase A activity is normal but the enzyme activator required for hydrolysing GM2 is deficient.
EC: 3.2.1.52
Rhea reactions: RHEA:48276, RHEA:47940, RHEA:47968, RHEA:64372, RHEA:64384
Reactome: R-HSA-1605656
PDB structures: 2gjx, 2gk1
hu.MAP: huMAP3_02312.1
Evidence: physical interaction evidence used in manual assertion (ECO:0000353); intact:EBI-12592751
References: PMID 16698036, PMID 25645918, PMID 11707436, PMID 6458607